4,8-dihydroxycasbene + reduced [NADPH--hemoprotein reductase] + O2 = 4,5,8-trihydroxycasbene + oxidized [NADPH--hemoprotein reductase] + H2O + H(+)
Rhea reaction RHEA:67032

Left side:
- 4,8-dihydroxycasbene: CHEBI:157601; formula C20H32O2, charge 0; SMILES C/C1=C\CC(O)/C(C)=C/CC(O)/C(C)=C/[C@@H]2[C@H](CC1)C2(C)C
- reduced [NADPH--hemoprotein reductase]: GENERIC:11964; reactive part FMNH2 (CHEBI:57618)
- O2 [dioxygen]: CHEBI:15379; formula O2, charge 0; SMILES O=O
Right side:
- 4,5,8-trihydroxycasbene: CHEBI:157602; formula C20H32O3, charge 0; SMILES C/C1=C\CC(O)/C(C)=C/C(O)C(O)/C(C)=C/[C@@H]2[C@H](CC1)C2(C)C
- oxidized [NADPH--hemoprotein reductase]: GENERIC:11965; reactive part FMN (CHEBI:58210)
- H2O [water]: CHEBI:15377; formula H2O, charge 0; SMILES O
- H(+) [hydron]: CHEBI:15378; formula H, charge 1; SMILES [H+]
Reaction SMILES (left to right): [H][C@@]12/C=C(\C)C(O)C/C=C(\C)C(O)C/C=C(\C)CC[C@]1([H])C2(C)C.CC1=C(C)C=C2C(=C1)NC1=C(NC(=O)NC1=O)N2C[C@H](O)[C@H](O)[C@H](O)COP(=O)([O-])[O-].O=O>>[H][C@@]12/C=C(\C)C(O)C(O)/C=C(\C)C(O)C/C=C(\C)CC[C@]1([H])C2(C)C.CC1=C(C)C=C2C(=C1)/N=C1/C(=O)[N-]C(=O)N=C1N2C[C@H](O)[C@H](O)[C@H](O)COP(=O)([O-])[O-].[H]O[H].[H+]
Status: approved, chemically balanced.

Enzymes curated in Swiss-Prot (2 proteins, 1 organisms):
- Euphorbia lathyris (Caper spurge): CYP726A27, Cytochrome P450 726A27 (A0A161GJD5; physiological direction left-to-right; experimental; PMID:27506796); CYP71D445, Cytochrome P450 71D445 (A0A165U5Z9; physiological direction left-to-right; experimental; PMID:27506796)

Literature: PMID:27506796
